NOTCH4: innate immunity interactions
Curated in InnateDB. Organism: Homo sapiens.

NOTCH4 interacts with SMAD3 (physical association). anti tag coimmunoprecipitation, epithelial cell, kidney cell line, PMID 16007227; affinity chromatography technology, PMID 16007227
NOTCH4 interacts with SMAD4 (physical association). anti tag coimmunoprecipitation, epithelial cell, kidney cell line, PMID 16007227; affinity chromatography technology, PMID 16007227
SMAD2 interacts with NOTCH4 (physical association). anti tag coimmunoprecipitation, epithelial cell, kidney cell line, PMID 16007227; affinity chromatography technology, PMID 16007227